Pathway: osmoregulated periplasmic glucan (OPG) biosynthesis
Organism: Shewanella baltica (strain OS185)

Class: Glycan metabolism

Member: Glucans biosynthesis protein G, gene opgG (Shew185_1922), UniProt A6WMM6
  Location: Periplasm
  Function: Involved in the biosynthesis of osmoregulated periplasmic glucans (OPGs).
  Evidence for the pathway: by sequence model
Member: Glucans biosynthesis glucosyltransferase H, gene opgH (Shew185_1923), UniProt A6WMM7, EC 2.4.1.-
  Location: Cell inner membrane; Multi-pass membrane protein
  Function: Involved in the biosynthesis of osmoregulated periplasmic glucans (OPGs).
  Evidence for the pathway: by sequence model
